enterobacterial common antigen biosynthesis

Organism: Escherichia coli K-12 MG1655
Source: EcoCyc 27.1

Identifier: ECASYN-PWY
Synonyms: ECA biosynthesis
Pathway class: Polysaccharides Biosynthesis
Part of: superpathway of enterobacterial common antigen biosynthesis
Evidence: experimental
References: PMID 9811644, 2493443, 16936038, 2166030, 26593043, 3531175, 3894334, 60330, 1730666, 1722555, 16816184, 25307743, 15928997, 30377288, 32808719, 34809459, 3078744

Summary:
Enterobacterial common antigen (ECA) is a carbohydrate antigen common to members of the order Enterobacterales [PMID 14067906]. It consists of repeating units of the three amino sugars, N-acetyl-glucosamine (GlcNAc), N-acetyl-D-mannosaminuronic acid (ManNAcA), and 4-acetamido-4,6-dideoxy-D-galactose (Fuc4NAc). Three forms of ECA have been identified - two surface exposed forms, glycerophosphatidyl-linked ECA (ECAPG) and lipopolysaccharide-linked ECA (ECALPS), and a cyclic form of ECA (ECACYC) located in the periplasm [PMID 6154038, 6498860, 12618464, 16199561]. ECAPG and ECACYC are thought to be present in all Enterobacterales while ECALPS is only found in bacteria producing rough LPS including E. coli K-12. ECACYC has been implicated in maintaining the outer membrane permeability barrier [PMID 30087168] but the function of surface exposed ECA remains unclear.

This pathway describes biosynthesis of the invariant ECA trisaccharide repeating unit and its assembly on the lipid carrier, undecaprenyl-phosphate (Und-P) [PMID 3886625]. Synthesis is initiated with the transfer of GlcNAc-1-phosphate onto Und-P to form lipid IECA (N-acetyl-α-D-glucosaminyldiphospho-ditrans,octacis-undecaprenol) [PMID 3034883, 1730666]. A further series of reactions results in the addition of ManNAcA from its activated donor (UDP-ManNAcA) to yield Lipid IIECA (N-acetyl-β-D-mannosaminuronyl-(1→4)-N-acetyl-α-D-glucosaminyl-diphospho-ditrans,octacis-undecaprenol) and the transfer of Fuc4NAc from TDP-Fuc4NAc to yield the individual undecaprenyl-linked trisaccharide repeat known as Lipid IIIECA [PMID 3275612, 2166030, 11673418]. GlcNAc residues in ECAPG and ECACYC are nonstoichiometrically O-acetylated at position 6; O-acetylation is catalyzed by WecH but it is not clear at what stage of ECA assembly this occurs [PMID 16199561, 16936038]. 

Lipid IIIECA is synthesized at the the cytoplasmic face of the inner membrane, then translocated to the periplasmic side of the membrane by the flippase WzxE [PMID 12621029], where assembly of the polysaccharide chains occurs by a block-polymerization mechanism catalyzed by the combined actions of WzzE and WzyE [PMID 10515954, 16816184]. Subsequent steps for synthesis (and transport) of the three forms of ECA are not fully understood; ECALPS is synthesized by transferring the polysaccharide chain to the core oligosaccharide of LPS in a reaction catalyzed by O-antigen ligase; ECAPG is synthesized by transfer of the chain to an unidentified lipid to yield phosphoglyceride-linked chains (ECAPG). 

Reviews: [PMID 62571, 385250, 3078744, 32788387]

Reactions in order:
1. di-trans,octa-cis-undecaprenyl phosphate + UDP-N-acetyl-α-D-glucosamine => N-acetyl-α-D-glucosaminyl-diphospho-ditrans,octacis-undecaprenol + UMP (EC 2.7.8.33; GLCNACPTRANS-RXN)
   enzyme: UDP-N-acetylglucosamine—undecaprenyl-phosphate N-acetylglucosaminephosphotransferase, encoded by rfe (b3784); cofactors: Mg2+; activated by CHAPS; inhibited by tunicamycin; Km UDP-N-acetyl-α-D-glucosamine 0.19 µM, UDP-N-acetyl-α-D-glucosamine 5.6 µM, UDP-N-acetyl-α-D-glucosamine 0.08 µM, UDP-N-acetyl-α-D-glucosamine 0.12 µM; evidence: experimental, PMID 17237164, 3034883, 9134438. Note: The reverse reaction of Rfe resulted in enzymatic activity approximately 1% of the forward reaction [PMID 19442646].
2. N-acetyl-α-D-glucosaminyl-diphospho-ditrans,octacis-undecaprenol + UDP-N-acetyl-α-D-mannosaminuronate => H+ + N-acetyl-β-D-mannosaminuronyl-(1→4)-N-acetyl-α-D-glucosaminyl-diphospho-ditrans,octacis-undecaprenol + UDP (EC 2.4.1.180; UDPMANACATRANS-RXN)
   enzyme: UDP-N-acetyl-D-mannosaminuronic acid transferase, encoded by rffM (b3794); evidence: experimental, PMID 2166030
3. N-acetyl-β-D-mannosaminuronyl-(1→4)-N-acetyl-α-D-glucosaminyl-diphospho-ditrans,octacis-undecaprenol + dTDP-N-acetylthomosamine => H+ + N-acetyl-α-D-fucosyl-(1→4)-N-acetyl-β-D-mannosaminouronyl-(1→4)-N-acetyl-α-D-glucosaminyl-diphospho-ditrans,octacis-undecaprenol + dTDP (EC 2.4.1.325; FUC4NACTRANS-RXN)
   enzyme: TDP-N-acetylfucosamine:lipid II N-acetylfucosaminyltransferase, encoded by wecF (b4481); evidence: experimental, PMID 2166030, 11673418
4. N-acetyl-α-D-fucosyl-(1→4)-N-acetyl-β-D-mannosaminouronyl-(1→4)-N-acetyl-α-D-glucosaminyl-diphospho-ditrans,octacis-undecaprenol [in] + H+ [out] => N-acetyl-α-D-fucosyl-(1→4)-N-acetyl-β-D-mannosaminouronyl-(1→4)-N-acetyl-α-D-glucosaminyl-diphospho-ditrans,octacis-undecaprenol [out] + H+ [in] (EC 7.5.99; TRANS-RXN0-279; location: inner membrane (sensu Gram-negative Bacteria))
   enzyme: lipid IIIECA flippase, encoded by wzxE (b3792); evidence: experimental, PMID 12621029
5. n N-acetyl-α-D-fucosyl-(1→4)-N-acetyl-β-D-mannosaminouronyl-(1→4)-N-acetyl-α-D-glucosaminyl-diphospho-ditrans,octacis-undecaprenol => enterobacterial common antigen + n-1 di-trans,octa-cis-undecaprenyl diphosphate + n-1 H+ (EC 2.4.99; RXN-22149; location: cytosol)
   enzyme: enterobacterial common antigen polymerase, encoded by wzyE (b3793); evidence: computational, PMID 20418877

Genes (5): wecA, rffM, wecF, wzxE, wzyE
